MKC9989
Mus musculus, Comparative Toxicogenomics Database, MeSH C000604516

Interactions in context:
- MKC9989 binds to and results in decreased activity of ERN1 protein (PMID 25164867)
